linoleic acid hydroperoxide
Rattus norvegicus, Comparative Toxicogenomics Database, MeSH C008285

Interactions in context:
- CYGB protein results in increased metabolism of linoleic acid hydroperoxide (PMID 11320098)
